Organism: Ovis aries
Source: PhosphoSitePlus regulatory sites

Modified sites with a known effect (2):
- Y694 phosphorylation: LAKAVDGyVKPQIKQ | function: activity, induced | process: transcription, altered | PMID 7925280
- T757 phosphorylation: GEFDLDEtMDVARHV | function: intracellular localization | process: transcription, inhibited | PMID 11133982

Protein: STAT5A (signal transducer and activator of transcription 5A)
Protein type: DNA-binding; Motility/polarity/chemotaxis; Oncoprotein; Transcription factor
UniProt: P42231
